Pentose phosphate pathway in Shewanella amazonensis (strain ATCC BAA-1098 / SB2B)

Class: Carbohydrate degradation

Sub-pathway: D-ribose 5-phosphate from D-ribulose 5-phosphate (non-oxidative stage)
Step 1 of 1: Ribose-5-phosphate isomerase A, gene rpiA (Sama_2736), UniProt A1S982, EC 5.3.1.6
  aldehydo-D-ribose 5-phosphate = D-ribulose 5-phosphate [RHEA:14657]
  Evidence for the pathway: by sequence model

Sub-pathway: D-glyceraldehyde 3-phosphate and beta-D-fructose 6-phosphate from D-ribose 5-phosphate and D-xylulose 5-phosphate (non-oxidative stage)
Step 2 of 3: Transaldolase, gene tal (Sama_0913), UniProt A1S414, EC 2.2.1.2
  D-sedoheptulose 7-phosphate + D-glyceraldehyde 3-phosphate = D-erythrose 4-phosphate + beta-D-fructose 6-phosphate [RHEA:17053]
  Location: Cytoplasm
  Function: Transaldolase involved in the non-oxidative phase in the pentose phosphate pathway. Catalyzes the reversible conversion of sedoheptulose-7-phosphate and D-glyceraldehyde 3-phosphate into erythrose-4-phosphate and beta-D-fructose 6-phosphate. Transaldolase is important for the balance of metabolites in the pentose-phosphate pathway.
  Evidence for the pathway: by sequence model
